Interleukin-5 precursor (gene IL5, UniProt P05113, HMDBP02456, locus 5q31.1); also called B cell differentiation factor I, Eosinophil differentiation factor, IL-5, T-cell replacing factor, TRF

Organism: Homo sapiens
Type: enzyme
Location: Secreted
Specific function: Factor that induces terminal differentiation of late- developing B-cells to immunoglobulin secreting cells
Domains: IL5 (PF02025)

Pathways
Fc Epsilon Receptor I Signaling in Mast Cells (SMP00358)

Associated metabolites
Pranlukast (PMID 10773010, 11972613, 12692940, 15650315, 16892782)

Gene Ontology
Component: extracellular region
Function: cytokine activity; growth factor activity; hematopoietin/interferon-class (d200-domain) cytokine receptor binding; interleukin-5 receptor binding; signal transducer activity; receptor binding
Process: defense response; response to biotic stimulus; immune response; response to stimulus

References
PMID 3024129, PMID 2824500, PMID 3498940, PMID 2823259, PMID 2361960, PMID 2037074, PMID 8483502